BioModels BIOMD0000000103: Legewie2006_apoptosis_NC

Organism: cellular organisms
Publication: PMID 16978046
Annotated as: GO:0006915, KEGG hsa04210

This model represents the non-competitive binding of XIAP to Casapase-3 and Caspase-9. In other words, XIAP mediated feedback is abolished in this model. The authors state that this leads to bistable-reversible behaviour as depicted in Fig 4C. The wild-type model displays a bistable-irreversible profile. This shows that irreversibility requires XIAP mediated feedback. The model was tested on MathSBML. However, please note that the paper does not contain any figure that corresponds to simulation of the Non-Competitive model.

Compartments: Cytosol (size 1) GO:0005829

Species
- APAF-1: symbol A; initial 20; UniProt O14727 APAF1
- Caspase 9: symbol C9; initial 20; UniProt P55211 CASP9
- Caspase 9-XIAP complex: symbol C9X; initial 0; UniProt P98170 XIAP; UniProt P55211 CASP9
- XIAP: symbol X; initial 40; UniProt P98170 XIAP
- APAF-1-Caspase 9-XIAP complex: symbol AC9X; initial 0; UniProt P98170 XIAP; UniProt P55211 CASP9; UniProt O14727 APAF1
- APAF-1-Caspase 9 complex: symbol AC9; initial 0; UniProt P55211 CASP9; UniProt O14727 APAF1
- Caspase 3: symbol C3; initial 200; UniProt P42574 CASP3
- Caspase 3 cleaved: symbol C3_star; initial 0; UniProt P42574 CASP3
- Caspase 3 cleaved - XIAP complex: symbol C3_starX; initial 0; UniProt P98170 XIAP; UniProt P42574 CASP3
- Caspase 9 cleaved-XIAP complex: symbol C9_starX; initial 0; UniProt P98170 XIAP; UniProt P55211 CASP9
- Caspase 9 cleaved: symbol C9_star; initial 0; UniProt P55211 CASP9
- APAF-1-Caspase 9 cleaved complex: symbol AC9_star; initial 0; UniProt P55211 CASP9; UniProt O14727 APAF1
- Apaf-1-Caspase 9 cleaved -XIAP complex: symbol AC9_starX; initial 0; UniProt P98170 XIAP; UniProt P55211 CASP9; UniProt O14727 APAF1
- Apaf-1-Caspase 9 cleaved -XIAP complex: symbol C9X_C3_star; initial 0; UniProt P98170 XIAP; UniProt P55211 CASP9
- Apaf-1-Caspase 9 cleaved -XIAP complex: symbol AC9X_C3_star; initial 0; UniProt P98170 XIAP; UniProt P55211 CASP9; UniProt O14727 APAF1
- Apaf-1-Caspase 9 cleaved -XIAP complex: symbol C9_starX_C3_star; initial 0; UniProt P42574 CASP3; UniProt P98170 XIAP; UniProt P55211 CASP9
- Apaf-1-Caspase 9 cleaved -XIAP complex: symbol AC9_starX_C3_star; initial 0; UniProt P42574 CASP3; UniProt P55211 CASP9; UniProt P98170 XIAP; UniProt O14727 APAF1

Reactions
1. Caspase 9 / Apaf-1 binding: APAF-1 + Caspase 9 <=> APAF-1-Caspase 9 complex
   rate = cytosol * (k1 * A * C9 - kb1 * AC9)
   GO:0005515
2. Caspase 3 cleavage by Caspase 9: Caspase 3 + Caspase 9 => Caspase 3 cleaved + Caspase 9
   rate = cytosol * k2 * C3 * C9
   GO:0030693, GO:0006919, EC 3.4.22.62
3. Caspase 3 cleavage by Caspase 9-Apaf-1: Caspase 3 + APAF-1-Caspase 9 complex => Caspase 3 cleaved + APAF-1-Caspase 9 complex
   rate = cytosol * k3 * C3 * AC9
   EC 3.4.22.62, GO:0006919
4. Caspase 9 Xiap binding: Caspase 9 + XIAP <=> Caspase 9-XIAP complex
   rate = cytosol * (k9 * C9 * X - k9b * C9X)
   GO:0043027, GO:0005515
5. Caspase 9-Apaf-1 Xiap binding: APAF-1-Caspase 9 complex + XIAP <=> APAF-1-Caspase 9-XIAP complex
   rate = cytosol * (k10 * AC9 * X - k10b * AC9X)
   GO:0043027, GO:0005515
6. Caspase 9-Xiap Apaf-1 binding: Caspase 9-XIAP complex + APAF-1 <=> APAF-1-Caspase 9-XIAP complex
   rate = cytosol * (k13 * C9X * A - k13b * AC9X)
   GO:0005515
7. cleaved Caspase 3-Xiap binding: Caspase 3 cleaved + XIAP <=> Caspase 3 cleaved - XIAP complex
   rate = cytosol * (k15 * C3_star * X - k15b * C3_starX)
   GO:0043027, GO:0005515
8. Caspase 9 cleavage by cleaved caspase 3: Caspase 9 + Caspase 3 cleaved => Caspase 9 cleaved + Caspase 3 cleaved
   rate = cytosol * k4 * C9 * C3_star
   EC 3.4.22.56, GO:0030693
9. Caspase 9 cleavage by cleaved caspase 3 when Apaf-1 is bound: APAF-1-Caspase 9 complex + Caspase 3 cleaved => APAF-1-Caspase 9 cleaved complex + Caspase 3 cleaved
   rate = cytosol * k5 * AC9 * C3_star
   EC 3.4.22.56, GO:0030693
10. cleaved Caspase 9 Apaf-1 binding: Caspase 9 cleaved + APAF-1 <=> APAF-1-Caspase 9 cleaved complex
   rate = cytosol * (k8 * C9_star * A - k8b * AC9_star)
   GO:0005515
11. cleaved Caspase 9 XIAP binding: Caspase 9 cleaved + XIAP <=> Caspase 9 cleaved-XIAP complex
   rate = cytosol * (k11 * C9_star * X - k11b * C9_starX)
   GO:0006412, GO:0005515
12. cleaved Caspase 9-Apaf-1 XIAP binding: APAF-1-Caspase 9 cleaved complex + XIAP <=> Apaf-1-Caspase 9 cleaved -XIAP complex (AC9_starX)
   rate = cytosol * (k12 * AC9_star * X - k12b * AC9_starX)
   GO:0043027, GO:0005515
13. cleaved Caspase 9-Xiap Apaf-1 binding: Caspase 9 cleaved-XIAP complex + APAF-1 <=> Apaf-1-Caspase 9 cleaved -XIAP complex (AC9_starX)
   rate = cytosol * (k14 * C9_starX * A - k14b * AC9_starX)
   GO:0005515
14. Caspase 3 cleavage by cleaved Caspase 9: Caspase 3 + Caspase 9 cleaved => Caspase 3 cleaved + Caspase 9 cleaved
   rate = cytosol * k6 * C3 * C9_star
   GO:0030693, EC 3.4.22.62
15. Caspase 3 cleavage by cleaved Caspase 9 - Apaf-1: Caspase 3 + APAF-1-Caspase 9 cleaved complex => Caspase 3 cleaved + APAF-1-Caspase 9 cleaved complex
   rate = cytosol * k7 * C3 * AC9_star
   GO:0030693, EC 3.4.22.62
16. Apaf-1 turnover: (nothing) => APAF-1
   rate = cytosol * (k16prod - k16 * A)
   GO:0044257
17. Caspase 9 turnover: (nothing) => Caspase 9
   rate = cytosol * (k17prod - k17 * C9)
   GO:0044257
18. Xiap turnover: (nothing) => XIAP
   rate = cytosol * (k18prod - k18 * X)
   GO:0044257
19. Caspase 9-Xiap degradation: Caspase 9-XIAP complex => (nothing)
   rate = cytosol * k19 * C9X
   GO:0044257
20. Apaf-1-Caspase 9-Xiap degradation: APAF-1-Caspase 9-XIAP complex => (nothing)
   rate = cytosol * k20 * AC9X
   GO:0044257
21. Apaf-1-Caspase 9 degradation: APAF-1-Caspase 9 complex => (nothing)
   rate = cytosol * k21 * AC9
   GO:0044257
22. Caspase 3 turnover: (nothing) => Caspase 3
   rate = cytosol * (k22prod - k22 * C3)
   GO:0044257
23. Caspase 3 cleaved degradation: Caspase 3 cleaved => (nothing)
   rate = cytosol * k23 * C3_star
   GO:0044257
24. Caspase 3 cleaved-Xiap degradation: Caspase 3 cleaved - XIAP complex => (nothing)
   rate = cytosol * k24 * C3_starX
   GO:0044257
25. Caspase 9 cleaved-Xiap degradation: Caspase 9 cleaved-XIAP complex => (nothing)
   rate = cytosol * k25 * C9_starX
   GO:0044257
26. Caspase 9 cleaved degradation: Caspase 9 cleaved => (nothing)
   rate = cytosol * k26 * C9_star
   GO:0044257
27. Apaf-1 Caspase 9 cleaved degradation: APAF-1-Caspase 9 cleaved complex => (nothing)
   rate = cytosol * k27 * AC9_star
   GO:0044257
28. Apaf-1 Caspase 9 cleaved-Xiap degradation: Apaf-1-Caspase 9 cleaved -XIAP complex (AC9_starX) => (nothing)
   rate = cytosol * k28 * AC9_starX
   GO:0044257
29. Caspase9-Xiap-Caspase3_star degradation: Apaf-1-Caspase 9 cleaved -XIAP complex (C9X_C3_star) => (nothing)
   rate = cytosol * k29 * C9X_C3_star
   GO:0044257
30. Apaf-1-Caspase9-Xiap-Caspase3_star degradation: Apaf-1-Caspase 9 cleaved -XIAP complex (AC9_starX_C3_star) => (nothing)
   rate = cytosol * k30 * AC9_starX_C3_star
   GO:0044257
31. Caspase9_star-Xiap-Caspase3_star degradation: Apaf-1-Caspase 9 cleaved -XIAP complex (C9_starX_C3_star) => (nothing)
   rate = cytosol * k31 * C9_starX_C3_star
   GO:0044257
32. Apaf-1-Caspase9_star-Xiap-Caspase3_star degradation: Apaf-1-Caspase 9 cleaved -XIAP complex (AC9_starX_C3_star) => (nothing)
   rate = cytosol * k32 * AC9_starX_C3_star
   GO:0044257
33. Cleaved-Caspase 3 binding with Xiap-Caspase 9: Caspase 3 cleaved + Caspase 9-XIAP complex <=> Apaf-1-Caspase 9 cleaved -XIAP complex (C9X_C3_star)
   rate = cytosol * (a * k15 * C3_star * C9X - d * k15b * C9X_C3_star)
   GO:0005515
34. Cleaved-Caspase 3 binding with Apaf-Xiap-Caspase 9: Caspase 3 cleaved + APAF-1-Caspase 9-XIAP complex <=> Apaf-1-Caspase 9 cleaved -XIAP complex (AC9X_C3_star)
   rate = cytosol * (a * k15 * C3_star * AC9X - d * k15b * AC9X_C3_star)
   GO:0005515
35. Cleaved-Caspase 3 binding with Cleaved-Xiap-Caspase 9: Caspase 3 cleaved + Caspase 9 cleaved-XIAP complex <=> Apaf-1-Caspase 9 cleaved -XIAP complex (C9_starX_C3_star)
   rate = cytosol * (a * k15 * C3_star * C9_starX - d * k15b * C9_starX_C3_star)
   GO:0005515
36. Apaf-Xiap-cleaved Caspase 9 binding with cleaved Caspase 3: Caspase 3 cleaved + Apaf-1-Caspase 9 cleaved -XIAP complex (AC9_starX) <=> Apaf-1-Caspase 9 cleaved -XIAP complex (AC9_starX_C3_star)
   rate = cytosol * (a * k15 * C3_star * AC9_starX - d * k15b * AC9_starX_C3_star)
   GO:0005515
37. Binding of Caspase 9 to cleaved Caspase 3-Xiap: Caspase 9 + Caspase 3 cleaved - XIAP complex <=> Apaf-1-Caspase 9 cleaved -XIAP complex (C9X_C3_star)
   rate = cytosol * (a * k9 * C9 * C3_starX - d * k9b * C9X_C3_star)
   GO:0005515
38. Binding of Apaf-Caspase 9 to cleaved Caspase 3-Xiap: APAF-1-Caspase 9 complex + Caspase 3 cleaved - XIAP complex <=> Apaf-1-Caspase 9 cleaved -XIAP complex (AC9X_C3_star)
   rate = cytosol * (a * k9 * AC9 * C3_starX - d * k9b * AC9X_C3_star)
   GO:0005515
39. Binding of cleaved Caspase 9 to cleaved Caspase 3-Xiap: Caspase 9 cleaved + Caspase 3 cleaved - XIAP complex <=> Apaf-1-Caspase 9 cleaved -XIAP complex (C9_starX_C3_star)
   rate = cytosol * (a * k9 * C9_star * C3_starX - d * k9b * C9_starX_C3_star)
   GO:0005515
40. Binding of cleaved Caspase 9-Apaf-1 to cleaved Caspase 3-Xiap: APAF-1-Caspase 9 cleaved complex + Caspase 3 cleaved - XIAP complex <=> Apaf-1-Caspase 9 cleaved -XIAP complex (AC9_starX_C3_star)
   rate = cytosol * (a * k9 * AC9_star * C3_starX - d * k9b * AC9_starX_C3_star)
   GO:0005515
41. Binding of Caspase 9-Xiap-cleaved Caspase 3 with Apaf: Apaf-1-Caspase 9 cleaved -XIAP complex (C9X_C3_star) + APAF-1 <=> Apaf-1-Caspase 9 cleaved -XIAP complex (AC9X_C3_star)
   rate = cytosol * (a * k1 * C9X_C3_star * A - d * kb1 * AC9X_C3_star)
   GO:0005515
42. Binding of cleaved Caspase 9-Xiap-cleaved Caspase 3 with Apaf: Apaf-1-Caspase 9 cleaved -XIAP complex (C9_starX_C3_star) + APAF-1 <=> Apaf-1-Caspase 9 cleaved -XIAP complex (AC9_starX_C3_star)
   rate = cytosol * (a * k1 * C9_starX_C3_star * A - d * kb1 * AC9_starX_C3_star)
   GO:0005515

Parameters
k1 = 0.002; kb1 = 0.1; k2 = 5e-06; k3 = 0.00035; k9 = 0.001; k9b = 0.001; k10 = 0.001; k10b = 0.001; k13 = 0.002; k13b = 0.1; k15 = 0.003; k15b = 0.001
k4 = 0.0002; k5 = 0.0002; k8 = 0.002; k8b = 0.1; k11 = 0.001; k11b = 0.001; k12 = 0.001; k12b = 0.001; k14 = 0.002; k14b = 0.1; k6 = 5e-05; k7 = 0.0035
k16 = 0.001; k16prod = 0.02; k17 = 0.001; k17prod = 0.02; k18 = 0.001; k18prod = 0.04; k19 = 0.001; k20 = 0.001; k21 = 0.001; k22 = 0.001; k22prod = 0.2; k23 = 0.001
k24 = 0.001; k25 = 0.001; k26 = 0.001; k27 = 0.001; k28 = 0.001; k29 = 0.001; k30 = 0.001; k31 = 0.001; k32 = 0.001; a = 1; d = 1; k41 = 1
k42 = 1